Drug-target associations predicted for P. falciparum

Organism: Plasmodium falciparum 3D7
Source: Malaria Parasite Metabolic Pathways (MPMP)

Category: Drug > Mode of action

Roles in the map and the genes that fill them:
- PF3D7_0203900: 5'-3' exonuclease, putative
- PF3D7_0215700: DNA-directed RNA polymerase II subunit RPB2
- PF3D7_0318200: DNA-directed RNA polymerase II subunit RPB1
- PF3D7_0411900: DNA polymerase alpha
- PF3D7_0509400
- PF3D7_0625300
- PF3D7_1017000: DNA polymerase delta catalytic subunit
- PF3D7_1037000: DNA polymerase zeta catalytic subunit, putative
- PF3D7_1134700: DNA-directed RNA polymerase I subunit RPA2, putative
- PF3D7_1206600: DNA-directed RNA polymerase III subunit RPC2, putative
- PF3D7_1223300: DNA gyrase subunit A
- PF3D7_1239500
- PF3D7_1307600: DNA-directed RNA polymerase subunit alpha, putative
- PF3D7_1329000: DNA-directed RNA polymerase III subunit RPC1, putative
- PF3D7_1347100: DNA topoisomerase 3
- PF3D7_1411400: plastid replication-repair enzyme
- PF3D7_1433500
- PF3D7_1472700: DNA-directed RNA polymerase, alpha subunit, putative
- PF3D7_0409500: conserved Plasmodium protein, unknown function
- PF3D7_0417200
- PF3D7_0422000: steroid dehydrogenase, putative
- PF3D7_0615100: enoyl-acyl carrier reductase
- PF3D7_0616800: malate:quinone oxidoreductase, putative
- PF3D7_0618500: malate dehydrogenase
- PF3D7_0626100: oxidoreductase, short-chain dehydrogenase family, putative
- PF3D7_0720400: ferrodoxin reductase-like protein
- PF3D7_0810800: hydroxymethyldihydropterin pyrophosphokinase-dihydropteroate synthase
- PF3D7_0815900: dihydrolipoyl dehydrogenase, apicoplast
- PF3D7_0915000
- PF3D7_0922900: 3-oxoacyl-[acyl-carrier-protein] reductase
- PF3D7_0923800
- PF3D7_1034400: flavoprotein subunit of succinate dehydrogenase
- PF3D7_1232200: dihydrolipoyl dehydrogenase, mitochondrial
- PF3D7_1324800: dihydrofolate synthase/folylpolyglutamate synthase
- PF3D7_1324900: L-lactate dehydrogenase
- PF3D7_1325200: lactate dehydrogenase
- PF3D7_1419800: glutathione reductase
- PF3D7_1435300: glutamate synthase [NADH], putative
- PF3D7_0422300
- PF3D7_0723500
- PF3D7_0803700: tubulin gamma chain
- PF3D7_0903700: alpha tubulin 1
- PF3D7_0933800: tubulin delta chain, putative
- PF3D7_1008700: tubulin beta chain
- PF3D7_1475700: tubulin epsilon chain, putative
- PF3D7_0110100
- PF3D7_0306900: 40S ribosomal protein S23, putative
- PF3D7_0311200
- PF3D7_0412100: ribosomal protein s12, mitochondrial, mtrps12
- PF3D7_0520000
- PF3D7_0602400: elongation factor G
- PF3D7_0622800: leucine--tRNA ligase, putative
- PF3D7_0715600: GTP-binding translation elongation factor tu family protein, putative
- PF3D7_0813900: 40S ribosomal protein S16, putative
- PF3D7_0822000: mitochondrial ribosomal protein L4 precursor, putative
- PF3D7_0828200
- PF3D7_0911700: GTP-binding protein, putative
- PF3D7_0918200
- PF3D7_0931000: elongation factor Tu, putative
- PF3D7_1003500: 40S ribosomal protein S20e, putative
- PF3D7_1003800
- PF3D7_1005000: methionine--tRNA ligase, putative
- PF3D7_1015200: cysteine--tRNA ligase, putative
- PF3D7_1027800: 60S ribosomal protein L3
- PF3D7_1034900
- PF3D7_1126200: 40S ribosomal protein S18, putative
- PF3D7_1137100: ribosomal protein s9, mitochondrial, putative
- PF3D7_1137500: ribosomal protein s14, apicoplast, putative
- PF3D7_1225100
- PF3D7_1233000: elongation factor G
- PF3D7_1235400: tetQ family GTPase, putative
- PF3D7_1245400: 50S ribosomal protein L3, mitochondrial, putative
- PF3D7_1312400: translation initiation factor IF-2, putative
- PF3D7_1317800: 40S ribosomal protein S19
- PF3D7_1332900: isoleucine--tRNA ligase, putative
- PF3D7_1348300: elongation factor Tu, putative
- PF3D7_1404400: mitochondrial ribosomal protein L16 precursor, putative
- PF3D7_1410600: eukaryotic translation initiation factor 2 subunit gamma, putative
- PF3D7_1413400: 30S ribosomal protein S9, putative
- PF3D7_1451100: elongation factor 2
- PF3D7_1460900: ribosomal protein S10, apicoplast, putative
- PF3D7_1461900: valine--tRNA ligase, putative
- PF3D7_0808000
- PF3D7_1303200: SNARE protein, putative
- PF3D7_1117700: GTP-binding nuclear protein RAN/TC4
